One subsystem of Ankrah2021 - Genome scale metabolic model of Drosophila gut microbe Acetobacter pomorum (BioModels MODEL2002040003), a genome-scale metabolic model of Acetobacter pomorum: 3 reactions.

Boundary reactions, cytoplasm, leaves the system: Dialurate; S-Adenosyl-4-methylthio-2-oxobutanoate; 5'-deoxyribose.

Subsystem: Sink reaction